Caption: Integrated analysis of DEGs and DAMs in the phenylpropanoid biosynthesis pathway, including phenylpropane biosynthesis pathway, flavonoid biosynthesis pathway, flavonoid and flavonol biosynthesis pathway, in oat seedlings under selenium treatment. The blue font represents the differential metabolites, and the red font represents the differential genes. Rectangles indicate differential genes or differential metabolites, and the color of the rectangles indicates the regulation of genes or metabolites under selenium treatment. The accumulation level of DEG and DAM from low (green) to high (red). The blocks arranged from left to right correspond to the CK, T0.02, and T0.1 groups. The heatmap shows the normalized FPKM values, normalized by Z-score
Paper: Molecular Regulation of Phenylpropanoid and Flavonoid Biosynthesis Pathways Based on Transcriptomic and Metabolomic Analyses in Oat Seedlings Under Sodium Selenite Treatment. Jianxia Ma, et al. Biology (Basel). 2025 Sep;14(9). PMC12467305, F10
Pathway figure: Integrated analysis of DEGs and DAMs in the phenylpropanoid biosynthesis pathway, including phenylpropane biosynthesis pathway, flavonoid biosynthesis pathway, flavonoid and flavonol biosynthesis pathway, in oat seedlings under selenium treatment
